Organism: Homo sapiens

Steps (the source gives no order):

(1) ACBD4,5 bind MCFA-CoA and LCFA-CoA
The selective autophagy of peroxisomes (pexophagy) is controlled by autophagy receptors through the assembly of a receptor protein complex (RPC). These receptors can recruit specific proteins required for pexophagy to occur. The human orthologue of the fungal acyl-CoA-binding protein Atg37, ACBD5, is a positive regulator of the pexophagic RPC process. Palmitoyl-CoA competes with autophagy receptors thus may affect the pexophagic RPC process. Acyl-CoA-binding domain-containing proteins 4 and 5 (ACBD4,5) are peroxisomal membrane-bound proteins and thought to bind medium- and long-chain acyl-CoA esters (MCFA-CoA, LCFA-CoA) (Nazarko et al. 2014, Nazarko 2014). The function of ACBD4 has not yet been determined.
Inputs: MCFA-CoA, LCFA-CoA [peroxisomal matrix] + ACBD5,(ACBD4) [peroxisomal membrane]
Outputs: ACBD4,5:LCFA-CoA, MCFA-CoA [peroxisomal membrane]
Catalyst: ACBD5,(ACBD4) [peroxisomal membrane], fatty-acyl-CoA binding
Where:
  MCFA-CoA, LCFA-CoA = any of LCFA-CoA, MCFA-CoA
  LCFA-CoA = long-chain fatty acyl-CoA(4-)
  MCFA-CoA = medium-chain fatty acyl-CoA(4-)
  ACBD5,(ACBD4) = any of ACBD5, ACBD4
  ACBD4,5:LCFA-CoA, MCFA-CoA = complex of MCFA-CoA, LCFA-CoA, ACBD5,(ACBD4)
References, PMID: 24905344, 24535825

(2) HAO2 tetramer oxidises 2OH-PALM
Fatty acids can be metabolised by two distinct pathways; alpha- and beta-oxidation. Peroxisomal hydroxyacid oxidase 2 (HAO2) is thought to take part in alpha-oxidation of long chain fatty acids such as 2-hydroxypalmitate (2OH-PALM). HAO2 functions as a homotetramer and is highly expressed in liver and kidney (Jones et al. 2000).
Inputs: 2OH-PALM + O2
Outputs: 2oxo-PALM + H2O2
Takes place in: peroxisomal matrix
Catalyst: HAO2 tetramer, (S)-2-hydroxy-acid oxidase activity (EC 1.1.3.15)
Where:
  2OH-PALM = 2-hydroxyhexadecanoate
  2oxo-PALM = 2-oxohexadecanoate
  HAO2 tetramer = complex of 4 HAO2
References, PMID: 10777549

(3) NUDT7 hydrolyses CoA-SH to 3',5'-ADP and PPANT
Coenzyme A (CoASH) is a necessary cofactor for the oxidation of lipids in peroxisomes. Peroxisomal coenzyme A diphosphatase (NUDT7) mediates the cleavage of CoA (and CoA esters and oxidised CoA) to produce 3',5'-ADP and 4'-phosphopantetheine (PPANT) and is suggested to be involved in the regulation of peroxisomal CoASH levels. Human NUDT7 activity is inferred from mouse Nudt7 activity (Gasmi et al. 2001, Reilly et al. 2008).
Inputs: CoA-SH + H2O
Outputs: PAP + 2 H+ + PPANT
Takes place in: peroxisomal matrix
Catalyst: NUDT7, coenzyme A diphosphatase activity (EC 3.6.1.77)
Where:
  CoA-SH = coenzyme A(4-)
  PAP = adenosine 3',5'-bismonophosphate(4-)
  PPANT = D-pantetheine 4'-phosphate(2-)
References, PMID: 18799520, 11415433
Follows, from another pathway: 4,8-dimethylnonanoyl-CoA + carnitine => 4,8-dimethylnonanoylcarnitine + CoASH; acetyl-CoA + carnitine => acetylcarnitine + CoASH; acetyl-CoA + H2O => acetate + CoASH + H+; propionyl-CoA + carnitine => propionylcarnitine + CoASH

(4) NUDT19 hydrolyses acyl-CoA to 3',5'-ADP and acyl-PPANT
Coenzyme A (CoA-SH) and acyl-coenzyme A (acyl-CoA) can be degraded in peroxisomes by two members of the Nudix (nucleoside diphosphates linked to some moiety X) hydrolase superfamily; NUDT7 and NUDT19. NUDT19 hydrolyses free fatty acyl-CoA to form acyl-phosphopantetheine (acyl-PPANT) and 3′,5′-ADP. Human NUDT19 activity is inferred from mouse Nudt19 activity (Ofman et al. 2006).
Inputs: acyl-CoA(4-) + H2O
Outputs: PAP + 2 H+ + acyl-PPANT
Takes place in: peroxisomal matrix
Catalyst: NUDT19(15-375), coenzyme A diphosphatase activity (EC 3.6.1.77)
Where:
  acyl-PPANT = S-acyl-4'-phosphopantetheine(2-)
References, PMID: 16185196

Members (sub-pathways included) (28): ABCD1, ACAA1, ACBD4, ACBD5, ACOT4, ACOT8, ACOX1, ACOX2, ACOX3, ACOXL, ALDH3A2, AMACR, CRAT, CROT, DECR2, ECI2, EHHADH, HACL1, HAO2, HSD17B4, MLYCD, NUDT19, NUDT7, PECR, PHYH, SCP2, SLC25A17, SLC27A2

Name of the pathway: Peroxisomal lipid metabolism
Reactome R-HSA-390918; GO: fatty acid catabolic process (GO:0009062)

Parent pathway: Fatty acid metabolism
Contains the pathways:
- Beta-oxidation of pristanoyl-CoA
- Alpha-oxidation of phytanate
- Beta-oxidation of very long chain fatty acids

In humans, the catabolism of phytanate, pristanate, and very long chain fatty acids as well as the first four steps of the biosynthesis of plasmalogens are catalyzed by peroxisomal enzymes. Defects in any of these enzymes or in the assembly of peroxisomes are associated with severe developmental disorders (Wanders and Watherham 2006).
References, PMID: 16756494